Organism: Homo sapiens
Source: DisGeNet, disease

Members (2):
- PDHA1, PDHB

Category: Pyruvate Dehydrogenase Complex Deficiency Disease